# ARIH2
Type: protein
Organism: Homo sapiens
Identifier: O95376
Protein name: E3 ubiquitin-protein ligase ARIH2

Curated causal relations that act on it:
CUL5 (Cullin-5) up-regulates the activity of ARIH2 by binding.
  Evidence (PMID 24076655; Homo sapiens, HEK-293 cell): Here, we provide evidence that Ariadne RBR E3 ubiquitin ligases such as TRIAD1 and HHARI can bind and be activated by CRL complexes. Whereas TRIAD1 specifically associates with CUL5–RBX2, HHARI is more promiscuous towards cullin types and associates with RBX1-associated cullins 1, 2, 3, and 4A. Interestingly, both TRIAD1 and HHARI show a strong preference for binding the neddylated form of the cullin. Our data suggest a novel function of NEDD8 in directing specific CRLs to Ariadne RBR ligases, which in turn exert influence on the levels of their cognate neddylated cullin.

Ub:E2 (complex: E2 conjugating enzyme, Ubiquitin) up-regulates the activity of ARIH2 by ubiquitination.
  Evidence (PMID 34199813; Homo sapiens): The ubiquitination process is mediated sequentially by three classes of enzymes consisting of a Ub-activating enzyme E1, a Ub-conjugating enzyme E2, and a Ub ligase E3. Ub is first activated by E1 in an adenosine 5′-triphosphate (ATP)-dependent manner t